# hsa-miR-645

Organism: Mus musculus
Source: miRTarBase
Content: experimentally tested microRNA to target interactions; genes are those of the organism named

Weak evidence from HITS-CLIP聽, PMID 24038734 (1):
- Ankrd69 (ankyrin repeat domain 69)
